SNORD45B (Homo sapiens): relations recorded in Comparative Toxicogenomics Database

SNORD45B is affected by valproic acid [PMID 29154799].